Curated chemical-gene interactions, Comparative Toxicogenomics Database
Organism: Mus musculus

The compound results in increased expression of mRNA:
- Bax, Casp3 (PMID 38740240)
- Nr1i3 (PMID 25949234)

The compound results in decreased expression of mRNA:
- Ccnd1, Myc (PMID 30140404)
- Bcl2 (PMID 38740240)

The compound results in decreased expression of protein:
- Fshb, Lhb (PMID 38740240)
- Gpx4 (PMID 31323261)

The compound results in increased activity of protein:
- Gpt (PMID 31323261)
- Nfe2l2 (PMID 30114225)

The compound affects the expression of mRNA:
- Ccnd1 (PMID 35099105)

The compound results in increased expression of protein:
- Ptgs2 (PMID 30626086)

Interactions in context:
- Mirtazapine inhibits the reaction [the compound results in increased expression of BAX mRNA] (PMID 38740240)
- Mirtazapine promotes the reaction [Quercetin inhibits the reaction [the compound results in increased expression of BAX mRNA]] (PMID 38740240)
- Quercetin inhibits the reaction [the compound results in increased expression of BAX mRNA] (PMID 38740240)
- Quercetin promotes the reaction [Mirtazapine inhibits the reaction [the compound results in increased expression of BAX mRNA]] (PMID 38740240)
- Mirtazapine inhibits the reaction [the compound results in decreased expression of BCL2 mRNA] (PMID 38740240)
- Mirtazapine promotes the reaction [Quercetin inhibits the reaction [the compound results in decreased expression of BCL2 mRNA]] (PMID 38740240)
- Quercetin inhibits the reaction [the compound results in decreased expression of BCL2 mRNA] (PMID 38740240)
- Quercetin promotes the reaction [Mirtazapine inhibits the reaction [the compound results in decreased expression of BCL2 mRNA]] (PMID 38740240)
- Mirtazapine inhibits the reaction [the compound results in increased expression of CASP3 mRNA] (PMID 38740240)
- Mirtazapine promotes the reaction [Quercetin inhibits the reaction [the compound results in increased expression of CASP3 mRNA]] (PMID 38740240)
- Quercetin inhibits the reaction [the compound results in increased expression of CASP3 mRNA] (PMID 38740240)
- Quercetin promotes the reaction [Mirtazapine inhibits the reaction [the compound results in increased expression of CASP3 mRNA]] (PMID 38740240)
- Ascorbic Acid inhibits the reaction [the compound results in decreased expression of CCND1 mRNA] (PMID 30140404)
- royal jelly inhibits the reaction [the compound affects the expression of CCND1 mRNA] (PMID 35099105)
- CUL4A protein affects the susceptibility to the compound (PMID 16467204)
- EPOR gene mutant form affects the susceptibility to the compound (PMID 16511603)
- Mirtazapine inhibits the reaction [the compound results in decreased expression of FSHB protein] (PMID 38740240)
- Mirtazapine promotes the reaction [Quercetin inhibits the reaction [the compound results in decreased expression of FSHB protein]] (PMID 38740240)
- Quercetin inhibits the reaction [the compound results in decreased expression of FSHB protein] (PMID 38740240)
- Quercetin promotes the reaction [Mirtazapine inhibits the reaction [the compound results in decreased expression of FSHB protein]] (PMID 38740240)
- SESN2 protein inhibits the reaction [the compound results in increased activity of GPT protein] (PMID 31323261)
- GSN protein affects the susceptibility to the compound (PMID 22271892)
- Mirtazapine inhibits the reaction [the compound results in decreased expression of LHB protein] (PMID 38740240)
- Quercetin inhibits the reaction [the compound results in decreased expression of LHB protein] (PMID 38740240)
- Quercetin promotes the reaction [Mirtazapine inhibits the reaction [the compound results in decreased expression of LHB protein]] (PMID 38740240)
- Ascorbic Acid inhibits the reaction [the compound results in decreased expression of MYC mRNA] (PMID 30140404)
- royal jelly inhibits the reaction [the compound results in decreased expression of MYC mRNA] (PMID 35099105)
- Plant Extracts inhibits the reaction [the compound results in increased expression of PTGS2 protein] (PMID 30626086)
- SESN2 protein inhibits the reaction [the compound results in increased expression of PTGS2 protein] (PMID 31323261)
- the compound analog inhibits the reaction [lipopolysaccharide, Escherichia coli O111 B4 results in increased secretion of TNF protein] (PMID 26549477)
- UCP2 protein affects the susceptibility to the compound (PMID 18687678)

Effects on cell and tissue processes:
- the compound results in decreased blastocyst formation, in Blastocyst (PMID 35099105)
- royal jelly inhibits the reaction [the compound results in decreased blastocyst formation], in Blastocyst (PMID 35099105)
- the compound results in decreased cell redox homeostasis, in Testis (PMID 35099105)
- [the compound results in decreased cell redox homeostasis] which results in decreased abundance of Antioxidants, in Testis (PMID 35099105)
- royal jelly inhibits the reaction [the compound results in decreased cell redox homeostasis], in Testis (PMID 35099105)
- royal jelly inhibits the reaction [[the compound results in decreased cell redox homeostasis] which results in decreased abundance of Antioxidants], in Testis (PMID 35099105)
- Mirtazapine inhibits the reaction [the compound results in decreased cellular metabolic process], in Epididymis, Spermatozoa (PMID 38740240)
- Mirtazapine promotes the reaction [Quercetin inhibits the reaction [the compound results in decreased cellular metabolic process]], in Epididymis, Spermatozoa (PMID 38740240)
- the compound results in decreased cellular metabolic process, in Epididymis, Spermatozoa (PMID 38740240)
- Quercetin inhibits the reaction [the compound results in decreased cellular metabolic process], in Epididymis, Spermatozoa (PMID 38740240)
- Quercetin promotes the reaction [Mirtazapine inhibits the reaction [the compound results in decreased cellular metabolic process]], in Epididymis, Spermatozoa (PMID 38740240)
- Ascorbic Acid inhibits the reaction [the compound results in increased cellular response to DNA damage stimulus], in Testis, Spermatozoa (PMID 30140404)
- the compound results in increased cellular response to DNA damage stimulus, in Testis, Spermatozoa (PMID 30140404)
- Mirtazapine inhibits the reaction [[the compound results in increased detection of oxidative stress] which results in increased abundance of Malondialdehyde], in Testis (PMID 38740240)
- Mirtazapine promotes the reaction [Quercetin inhibits the reaction [[the compound results in increased detection of oxidative stress] which results in increased abundance of Malondialdehyde]], in Testis (PMID 38740240)
- the compound results in increased detection of oxidative stress, in Testis (PMID 38740240)
- [the compound results in increased detection of oxidative stress] which results in increased abundance of Malondialdehyde, in Testis (PMID 38740240)
- Quercetin inhibits the reaction [[the compound results in increased detection of oxidative stress] which results in increased abundance of Malondialdehyde], in Testis (PMID 38740240)
- Quercetin promotes the reaction [Mirtazapine inhibits the reaction [[the compound results in increased detection of oxidative stress] which results in increased abundance of Malondialdehyde]], in Testis (PMID 38740240)
- Mirtazapine inhibits the reaction [the compound results in increased DNA duplex unwinding], in Epididymis, Spermatozoa (PMID 38740240)
- Mirtazapine promotes the reaction [Quercetin inhibits the reaction [the compound results in increased DNA duplex unwinding]], in Epididymis, Spermatozoa (PMID 38740240)
- the compound results in increased DNA duplex unwinding, in Epididymis, Spermatozoa (PMID 38740240)
- Quercetin inhibits the reaction [the compound results in increased DNA duplex unwinding], in Epididymis, Spermatozoa (PMID 38740240)
- Quercetin promotes the reaction [Mirtazapine inhibits the reaction [the compound results in increased DNA duplex unwinding]], in Epididymis, Spermatozoa (PMID 38740240)
- the compound results in decreased embryonic cleavage, in Cleavage Stage, Ovum (PMID 35099105)
- the compound results in decreased embryonic cleavage, in Morula (PMID 35099105)
- royal jelly inhibits the reaction [the compound results in decreased embryonic cleavage], in Cleavage Stage, Ovum (PMID 35099105)
- royal jelly inhibits the reaction [the compound results in decreased embryonic cleavage], in Morula (PMID 35099105)
- the compound results in decreased fertilization, in Zygote (PMID 35099105)
- royal jelly inhibits the reaction [the compound results in decreased fertilization], in Zygote (PMID 35099105)
- the compound results in decreased germ cell development, in Seminiferous Tubules, Spermatogonia (PMID 35099105)
- royal jelly inhibits the reaction [the compound results in decreased germ cell development], in Seminiferous Tubules, Spermatogonia (PMID 35099105)
- the compound results in increased glutathione metabolic process, in Liver (PMID 30626086)
- [the compound results in increased glutathione metabolic process] which results in decreased abundance of Glutathione, in Liver (PMID 30626086)
- Plant Extracts inhibits the reaction [the compound results in increased glutathione metabolic process], in Liver (PMID 30626086)
- Plant Extracts inhibits the reaction [[the compound results in increased glutathione metabolic process] which results in decreased abundance of Glutathione], in Liver (PMID 30626086)
- the compound results in increased intracellular ferritin complex, in Liver, Hepatocytes, Intracellular Space (PMID 31323261)
- SESN2 protein inhibits the reaction [the compound results in increased intracellular ferritin complex], in Liver, Hepatocytes, Intracellular Space (PMID 31323261)
- the compound results in increased L-aspartate:2-oxoglutarate aminotransferase activity, in Serum (PMID 31323261)
- SESN2 protein inhibits the reaction [the compound results in increased L-aspartate:2-oxoglutarate aminotransferase activity], in Serum (PMID 31323261)
- the compound results in increased leukocyte migration involved in inflammatory response, in Liver (PMID 31323261)
- SESN2 protein inhibits the reaction [the compound results in increased leukocyte migration involved in inflammatory response], in Liver (PMID 31323261)
- Ascorbic Acid inhibits the reaction [the compound results in increased lipid catabolic process], in Testis (PMID 30140404)
- the compound results in increased lipid catabolic process, in Testis (PMID 30140404)
- the compound results in increased lipid catabolic process, in Liver (PMID 31323261)
- [the compound results in increased lipid catabolic process] which results in increased abundance of 4-hydroxy-2-nonenal, in Liver (PMID 31323261)
- [the compound results in increased lipid catabolic process] which results in increased abundance of Malondialdehyde, in Liver (PMID 31323261)
- SESN2 protein inhibits the reaction [[the compound results in increased lipid catabolic process] which results in increased abundance of 4-hydroxy-2-nonenal], in Liver (PMID 31323261)
- SESN2 protein inhibits the reaction [[the compound results in increased lipid catabolic process] which results in increased abundance of Malondialdehyde], in Liver (PMID 31323261)
- the compound results in increased lipid droplet formation, in Liver (PMID 31323261)
- SESN2 protein inhibits the reaction [the compound results in increased lipid droplet formation], in Liver (PMID 31323261)
- the compound results in increased lipid oxidation, in Liver (PMID 30626086)
- [the compound results in increased lipid oxidation] which results in increased abundance of 4-hydroxy-2-nonenal, in Liver (PMID 30626086)
- Plant Extracts inhibits the reaction [the compound results in increased lipid oxidation], in Liver (PMID 30626086)
- Plant Extracts inhibits the reaction [[the compound results in increased lipid oxidation] which results in increased abundance of 4-hydroxy-2-nonenal], in Liver (PMID 30626086)
- the compound results in increased necrotic cell death, in Liver, Hepatocytes (PMID 31323261)
- SESN2 protein inhibits the reaction [the compound results in increased necrotic cell death], in Liver, Hepatocytes (PMID 31323261)
- the compound results in increased negative regulation of flagellated sperm motility, in Spermatozoa (PMID 35099105)
- royal jelly inhibits the reaction [the compound results in increased negative regulation of flagellated sperm motility], in Spermatozoa (PMID 35099105)
- the compound results in increased negative regulation of morphogenesis of an epithelium, in Seminiferous Epithelium (PMID 35099105)
- royal jelly inhibits the reaction [the compound results in increased negative regulation of morphogenesis of an epithelium], in Seminiferous Epithelium (PMID 35099105)
- the compound results in increased negative regulation of multicellular organism growth, in Body Regions (PMID 35099105)
- royal jelly inhibits the reaction [the compound results in increased negative regulation of multicellular organism growth], in Body Regions (PMID 35099105)
- the compound results in increased negative regulation of organ growth, in Testis (PMID 35099105)
- royal jelly inhibits the reaction [the compound results in increased negative regulation of organ growth], in Testis (PMID 35099105)
- the compound results in increased negative regulation of testosterone secretion, in Serum (PMID 35099105)
- royal jelly inhibits the reaction [the compound results in increased negative regulation of testosterone secretion], in Serum (PMID 35099105)
- the compound analog inhibits the reaction [lipopolysaccharide, Escherichia coli O111 B4 results in increased nitric oxide biosynthetic process], in Macrophages, Cell Line (PMID 26549477)
- the compound results in increased positive regulation of DNA catabolic process, in Spermatozoa (PMID 35099105)
- royal jelly inhibits the reaction [the compound results in increased positive regulation of DNA catabolic process], in Spermatozoa (PMID 35099105)
- the compound results in increased positive regulation of inflammatory response, in Liver (PMID 30626086)
- Plant Extracts inhibits the reaction [the compound results in increased positive regulation of inflammatory response], in Liver (PMID 30626086)
- the compound results in increased positive regulation of reactive oxygen species biosynthetic process, in Liver (PMID 30626086)
- Plant Extracts inhibits the reaction [the compound results in increased positive regulation of reactive oxygen species biosynthetic process], in Liver (PMID 30626086)
- the compound analog inhibits the reaction [lipopolysaccharide, Escherichia coli O111 B4 results in increased reactive oxygen species biosynthetic process], in Macrophages, Cell Line (PMID 26549477)
- Ascorbic Acid inhibits the reaction [the compound results in increased RNA catabolic process], in Testis (PMID 30140404)
- the compound results in increased RNA catabolic process, in Testis (PMID 30140404)
- the compound results in increased RNA catabolic process, in Seminiferous Tubules (PMID 35099105)
- royal jelly inhibits the reaction [the compound results in increased RNA catabolic process], in Seminiferous Tubules (PMID 35099105)
- the compound results in decreased seminiferous tubule development, in Seminiferous Tubules (PMID 35099105)
- royal jelly inhibits the reaction [the compound results in decreased seminiferous tubule development], in Seminiferous Tubules (PMID 35099105)
- Ascorbic Acid inhibits the reaction [the compound results in decreased spermatid development], in Testis (PMID 30140404)
- the compound results in decreased spermatid development, in Testis (PMID 30140404)
- Mirtazapine inhibits the reaction [the compound results in decreased spermatogenesis], in Epididymis, Spermatozoa (PMID 38740240)
- Mirtazapine promotes the reaction [Quercetin inhibits the reaction [the compound results in decreased spermatogenesis]], in Epididymis, Spermatozoa (PMID 38740240)
- the compound results in decreased spermatogenesis, in Seminiferous Tubules (PMID 35099105)
- the compound results in decreased spermatogenesis, in Epididymis, Spermatozoa (PMID 38740240)
- Quercetin inhibits the reaction [the compound results in decreased spermatogenesis], in Epididymis, Spermatozoa (PMID 38740240)
- Quercetin promotes the reaction [Mirtazapine inhibits the reaction [the compound results in decreased spermatogenesis]], in Epididymis, Spermatozoa (PMID 38740240)
- royal jelly inhibits the reaction [the compound results in decreased spermatogenesis], in Seminiferous Tubules (PMID 35099105)
- Ascorbic Acid inhibits the reaction [the compound results in increased sperm DNA condensation], in Testis, Spermatozoa (PMID 30140404)
- the compound results in decreased sperm DNA condensation, in Seminiferous Tubules, Spermatids (PMID 35099105)
- the compound results in increased sperm DNA condensation, in Testis, Spermatozoa (PMID 30140404)
- royal jelly inhibits the reaction [the compound results in decreased sperm DNA condensation], in Seminiferous Tubules, Spermatids (PMID 35099105)
- Ascorbic Acid inhibits the reaction [the compound results in decreased sperm motility], in Testis (PMID 30140404)
- Mirtazapine inhibits the reaction [the compound results in decreased sperm motility], in Epididymis (PMID 38740240)
- Mirtazapine promotes the reaction [Quercetin inhibits the reaction [the compound results in decreased sperm motility]], in Epididymis (PMID 38740240)
- the compound results in decreased sperm motility, in Testis (PMID 30140404)
- the compound results in decreased sperm motility, in Epididymis (PMID 38740240)
- Quercetin inhibits the reaction [the compound results in decreased sperm motility], in Epididymis (PMID 38740240)
- Quercetin promotes the reaction [Mirtazapine inhibits the reaction [the compound results in decreased sperm motility]], in Epididymis (PMID 38740240)
- Mirtazapine inhibits the reaction [[the compound affects testosterone biosynthetic process] which results in decreased abundance of Testosterone], in Serum (PMID 38740240)
- Mirtazapine promotes the reaction [Quercetin inhibits the reaction [[the compound affects testosterone biosynthetic process] which results in decreased abundance of Testosterone]], in Serum (PMID 38740240)
- the compound affects testosterone biosynthetic process, in Serum (PMID 38740240)
- [the compound affects testosterone biosynthetic process] which results in decreased abundance of Testosterone, in Serum (PMID 38740240)
- Quercetin inhibits the reaction [[the compound affects testosterone biosynthetic process] which results in decreased abundance of Testosterone], in Serum (PMID 38740240)
- Quercetin promotes the reaction [Mirtazapine inhibits the reaction [[the compound affects testosterone biosynthetic process] which results in decreased abundance of Testosterone]], in Serum (PMID 38740240)
- Ascorbic Acid inhibits the reaction [the compound results in decreased testosterone secretion], in Serum (PMID 30140404)
- the compound results in decreased testosterone secretion, in Serum (PMID 30140404)

Compound: phenylhydrazine (MeSH C030299)
